Biochemical pathway of HO-1 in the chemoresistance and progression of brain cancer
Heme Oxygenase-1 in Central Nervous System Malignancies. Giuseppe Sferrazzo, et al. J Clin Med. 2020 May;9(5):1562. PMC7290325, F2

Biochemical pathway of HO-1 in the chemoresistance and progression of brain cancer. This figure was drawn using the software CorelDraw and the vector image bank of Servier Medical Art (http://smart.servier.com/). Servier Medical Art by Servier is licensed under a Creative Commons Attribution 3.0 Unported License (https://creativecommons.org/licenses/by/3.0/).

Candidate Homo sapiens genes, from OCR of the figure and alias matching: MAPK3, MAPK1, MAPK8, MAPK9, MAPK10, HMOX1
